Protein pupylation in Corynebacterium jeikeium (strain K411)

Class: Protein modification

Member: Pup--protein ligase, gene pafA (jk0945), UniProt Q4JVP8, EC 6.3.1.19
  ATP + [prokaryotic ubiquitin-like protein]-L-glutamate + [protein]-L-lysine = ADP + phosphate + N(6)-([prokaryotic ubiquitin-like protein]-gamma-L-glutamyl)-[protein]-L-lysine.
  Function: Catalyzes the covalent attachment of the prokaryotic ubiquitin-like protein modifier Pup to the proteasomal substrate proteins, thereby targeting them for proteasomal degradation. This tagging system is termed pupylation. The ligation reaction involves the side-chain carboxylate of the C-terminal glutamate of Pup and the side-chain amino group of a substrate lysine.
  Evidence for the pathway: by sequence model
